Curated lipid reactions of one Homo sapiens enzyme (SwissLipids):

1. Prostaglandin H2 => Prostaglandin D2 (RHEA:10601)
2. 1 Prostaglandin H1 => 1 Prostaglandin D1 (RHEA:50441)

Name of this entry: PTGDS (Prostaglandin-H2 D-isomerase, P41222), Homo sapiens.